# (Glc)1 (GlcNAc)1 (Man)4
KEGG glycan G06416

[Properties]
* Mass: 1031.9
* Composition: (Glc)1 (GlcNAc)1 (Man)4

[Cross-references]
* CCSD
* GlyTouCan: G26224HP
* JCGGDB: JCGG-STR012451
